Compound: 6-Geranylgeranyl-2-methylbenzene-1,4-diol
KEGG compound C20737

## Properties
  Formula: C27H40O2
  Exact mass: 396.3028
  Mol weight: 396.60

## Reactions
  delta-Tocotrienol <=> 6-Geranylgeranyl-2-methylbenzene-1,4-diol (R10623, EC 5.5.1.24)
  Geranylgeranyl diphosphate + Homogentisate <=> Diphosphate + 6-Geranylgeranyl-2-methylbenzene-1,4-diol + CO2 (R10708, EC 2.5.1.116)
  S-Adenosyl-L-methionine + 6-Geranylgeranyl-2-methylbenzene-1,4-diol <=> S-Adenosyl-L-homocysteine + 6-Geranylgeranyl-2,3-dimethylbenzene-1,4-diol (R10710, EC 2.1.1.295)

## Pathways
  Ubiquinone and other terpenoid-quinone biosynthesis (map00130)
  Metabolic pathways (map01100)
  Biosynthesis of secondary metabolites (map01110)

## Modules
  Tocopherol/tocotorienol biosynthesis, homogentisate + phytyl/geranylgeranyl-PP => tocopherol/tocotorienol (M00112)

## Cross-references
  PubChem: 254741205
